Automatic matches of the figure's words to Homo sapiens gene names (unchecked): DOT1L, HMGB2, METTL14, METTL3, CGAS
Automatic matches of the figure's words to Mus musculus gene names (unchecked): Dot1l, Hmgb2, Mettl14, Mettl3, Cgas

Caption: Ovarian cancer-relevant SASP regulators. Cytoplasmic dsDNA or cytoplasmic chromatic fragments (CCFs) activate the cGAS-STING pathway, which in turn promotes SASP gene transcription via two main transcription factors NF-κB and C/EBP-β. The SASP is also transcriptionally regulated by p53, p16/RB, DOT1L, HMGB2, METTL3/14 and others. mTORC1 promotes translation of SASP mRNAs. SASP, senescence-associated secretory phenotype.
Paper: The senescence-associated secretory phenotype in ovarian cancer dissemination. Jacob P. Veenstra, et al. Am J Physiol Cell Physiol. 2022 Jul 1;323(1):C125-C132. PMC9273281, F1
Pathway figure: Senescence-associated secretory phenotype in ovarian cancer dissemination
